1,2-Dihydroxy-6-methylcyclohexa-3,5-dienecarboxylate
KEGG compound C06731

Properties:
* Formula: C8H10O4
* Exact mass: 170.0579
* Mol weight: 170.16

Reactions:
* 1,2-Dihydroxy-6-methylcyclohexa-3,5-dienecarboxylate + NAD+ <=> 2,3-Dihydroxytoluene + NADH + CO2 + H+ (R05314, EC 1.3.1.68)
* o-Toluate + Oxygen + NADH + H+ <=> 1,2-Dihydroxy-6-methylcyclohexa-3,5-dienecarboxylate + NAD+ (R05428, EC 1.14.12.-)

Pathways:
* Xylene degradation (map00622)
* Metabolic pathways (map01100)
* Microbial metabolism in diverse environments (map01120)
* Degradation of aromatic compounds (map01220)

Modules:
* Benzoate degradation, benzoate => catechol / methylbenzoate => methylcatechol (M00551)

Cross-references:
* PubChem: 8953
* ChEBI: 16100
* J-GLOBAL: J2.368.061K
